Reaction: (5Z,8Z,11Z,14Z)-eicosatetraenoyl-CoA (MNXM1104493) + Alpha hs 20 4 (MNXM148040) = Pa hs 20 4 20 4 (MNXM147258) + CoA (MNXM727276)
Not balanced or not checked.

The same reaction in each source database:
- BiGG: Coenzyme A + Pa hs 20 4 20 4[c] = C20:4-CoA + Alpha hs 20 4[c]

Names: AGPAT1 20 4 20 4

Source identifiers: BiGG AGPAT1_20_4_20_4
MetaNetX MNXR95601
